EC 3.4.24.B34: Vipera ammodytes ammodytes metalloproteinase VaF1 (BRENDA)
Reaction: Cleavage of the Lys413-/-Leu414 bond of alpha-chain of human fibrinogen. Cleavage of Ala14-/-Leu15 and Tyr16-/-Leu17 in insulin B chain. Non-hemorrhagic proteinase
Class: Hydrolases > Acting on peptide bonds (peptidases) > Metalloendopeptidases
Synonyms: VaF1

Protein in Vipera ammodytes ammodytes: A0A0B4U9L8 [Leonardi 2015]
Reaction and mechanism in Vipera ammodytes ammodytes: Cleavage of the Lys413-/-Leu414 bond of alpha-chain of human fibrinogen. Cleavage of Ala14-/-Leu15 and Tyr16-/-Leu17 in insulin B chain. Non-hemorrhagic proteinase (no cleavage of fibrin, fibrinogen beta-chain or fibrinogen gamma-chain) [Leonardi 2015]
Natural substrates and products in Vipera ammodytes ammodytes: factor X + H2O -> ? (partial hydrolysis) [Leonardi 2015]; Human fibrinogen + H2O -> ? [Leonardi 2015]; hydrolysis of fibrinogen, factor X, prothrombin and plasminogen, plasma proteins involved in blood coagulation [Leonardi 2015]; plasminogen + H2O -> ? (partial hydrolysis) [Leonardi 2015]; prothrombin + H2O -> ? (partial hydrolysis) [Leonardi 2015]
Substrates and products in Vipera ammodytes ammodytes: bovine factor X + H2O -> ? (slow degradation. The heavy chain offactor X is more susceptible to hydrolysis by the enzyme than the light chain whose hydrolysis is observed only after prolonged incubation) [Leonardi 2015]; bovine fibronectin + H2O -> ? [Leonardi 2015]; bovine plasminogen + H2O -> ? (slow degradation. Very limited proteolysis, giving rise to multiple products with molecular masses between 40 and 60 kDa) [Leonardi 2015]; bovine prothrombin + H2O -> ? (slow degradation. Two major cleavage products, of 60 and 28 kDa, accumulate after extended incubation. N-terminal sequencing shows them to be prethrombin-1 and fragment 1, indicating the cleavage of prothrombin at the Ser157-/-Gly158 bond) [Leonardi 2015]; human fibrinogen alpha-chain + H2O -> ? (cleavage of the Lys413-/-Leu414 bond of alpha-chain of fibrinogen. Fibrinogen beta- and gamma-chains remain intact even after 3 h incubation) [Leonardi 2015]; human type collagen IV + H2O -> ? [Leonardi 2015]; insulin B chain + H2O -> ? (cleavage of two peptide bonds is detected, Ala14-/-Leu15 and Tyr16-/-Leu17) [Leonardi 2015]; non-hemorrhagic proteinase. No degradation of fibrin. Laminin resists hydrolysis by the enzyme, even after 24 h incubation [Leonardi 2015]; Nidogen + H2O -> ? (hydrolysis at the Ser322-/-Phe323 bond) [Leonardi 2015]
Inhibitors (-) in Vipera ammodytes ammodytes: EDTA (pre-incubation of the enzyme with EDTA blocks the fibrinogenolytic activity) [Leonardi 2015]; pefabloc, an inhibitor of serine proteases, has no effect on the enzyme proteolytic activity [Leonardi 2015]
Localisation in Vipera ammodytes ammodytes: extracellular [Leonardi 2015]
Source tissue in Vipera ammodytes ammodytes: venom [Leonardi 2015]
Post-translational modification in Vipera ammodytes ammodytes: glycoprotein (the enzyme contains two consensus N-glycosylation sites, the extent of its glycosylation is 5.2% of the total molecular mass. Deglycosylation by peptide N-glycosidase F. Deglycosylation reduces the molecular weight by 3.0 kDa) [Leonardi 2015]
Subunits in Vipera ammodytes ammodytes: monomer (1 * 49735, mass spectrometry, SDS-PAGE and native PAGE) [Leonardi 2015]
Molecular weight in Vipera ammodytes ammodytes: 49735 Da (1 * 49735, mass spectrometry, SDS-PAGE and native PAGE) [Leonardi 2015]; 49740 Da (mass spectrometry, SDS-PAGE and native PAGE) [Leonardi 2015]
pH optimum in Vipera ammodytes ammodytes: 7.4 (assay at) [Leonardi 2015]
Temperature optimum in Vipera ammodytes ammodytes: 37 °C (assay at) [Leonardi 2015]
pI in Vipera ammodytes ammodytes: 5.8 (isoelectric focussing) [Leonardi 2015]
Cloning in Vipera ammodytes ammodytes: DNA and amino acid sequence determination and analysis [Leonardi 2015]
Purification in Vipera ammodytes ammodytes: native enzyme by several steps including cation exchange chromatography, dialysis and anion exchange chromatography [Leonardi 2015]
Application in Vipera ammodytes ammodytes: medicine (in standard experimental conditions, enzyme VaF1 is not recognised by antiserum against the whole venom, so it can contribute to postserotherapy complications, such as ineffective blood coagulation, in the envenomed patient) [Leonardi 2015]
Names used in Vipera ammodytes ammodytes: VaF1 [Leonardi 2015]

References:
[Leonardi 2015] Leonardi, A.; Sajevic, T.; Latinovic, Z.; Pungercar, J.; Lang Balija, M.; Trampus; Bakija, A.; Vidmar, R.; Halassy, B.; Krizaj, I. Structural and biochemical characterisation of VaF1, a P-IIIa fibrinogenolytic metalloproteinase from Vipera ammodytes ammodytes venom (2015), Biochimie, 109, 78-87.